MetaCyc pathway: long-chain fatty acid activation

7 reactions in ModelSEED biochemistry, ordered through shared intermediates.

1. rxn00947 | Palmitate:CoA ligase (AMP-forming) | ATP + CoA + Palmitate <=> PPi + AMP + Palmitoyl-CoA | EC 6.2.1.3; dG'0 -3.2 +/- 1.6 kcal/mol (dGPredictor)
2. rxn05736 | acyl-coenzyme A ligase | ATP + CoA + Myristic acid <=> PPi + AMP + Myristoyl-CoA | EC 6.2.1.3; dG'0 -3.2 +/- 1.6 kcal/mol (dGPredictor)
3. rxn09449 | acyl-coenzyme A ligase | ATP + CoA + ocdca <=> PPi + AMP + strcoa | EC 6.2.1.3; dG'0 -3.2 +/- 1.6 kcal/mol (dGPredictor)
4. rxn24510 | acyl-coenzyme A ligase | ATP + CoA + Long-Chain-Fatty-Acids <=> PPi + AMP + H+ + Fatty-Acyl-CoA | EC 6.2.1.3
5. rxn37323 | acyl-coenzyme A ligase | ATP + CoA + Arachidic acid <=> PPi + AMP + Icosanoyl-CoA | EC 6.2.1.3; dG'0 -3.2 +/- 1.6 kcal/mol (dGPredictor)
6. rxn37324 | acyl-coenzyme A ligase | ATP + CoA + Docosanoate <=> PPi + AMP + Behenoyl-CoA | EC 6.2.1.3; dG'0 -3.2 +/- 1.6 kcal/mol (dGPredictor)
7. rxn43010 | unnamed reaction | ATP + CoA + Long-Chain-Fatty-Acids <=> PPi + AMP + Long-Chain-Acyl-CoAs

Classes: Alkane Biosynthesis; Activation; Activation/Inactivation/Interconversion; Generation of Precursor Metabolite and Energy; Carbohydrate Biosynthesis; Fatty Acid and Lipid Biosynthesis

Contained in: phosphatidylcholine acyl editing; alkane biosynthesis II; wax esters biosynthesis II; long chain fatty acid ester synthesis (engineered)